Curated chemical-gene interactions, Comparative Toxicogenomics Database
Organism: Mus musculus

The compound results in increased expression of protein:
- Mas1 (PMID 28960804)

Interactions in context:
- 2-(1-carboxy-2-(3-(3,5-dichlorobenzyl)-3H-imidazol-4-yl)ethylamino)-4-methylpentanoic acid inhibits the reaction [the compound inhibits the reaction [AGT protein results in increased expression of ACE mRNA]] (PMID 33007385)
- 2-(1-carboxy-2-(3-(3,5-dichlorobenzyl)-3H-imidazol-4-yl)ethylamino)-4-methylpentanoic acid inhibits the reaction [the compound inhibits the reaction [AGT protein results in increased expression of ACE protein]] (PMID 33007385)
- 7-Ala-angiotensin (1-7) inhibits the reaction [the compound inhibits the reaction [AGT protein results in increased expression of ACE mRNA]] (PMID 33007385)
- 7-Ala-angiotensin (1-7) inhibits the reaction [the compound inhibits the reaction [AGT protein results in increased expression of ACE protein]] (PMID 33007385)
- ACE protein affects the reaction [AGT protein results in decreased abundance of the compound] (PMID 33007385)
- ACE protein affects the reaction [Silicon Dioxide results in decreased abundance of the compound] (PMID 33007385)
- the compound inhibits the reaction [AGT protein results in increased expression of ACE mRNA] (PMID 33007385)
- the compound inhibits the reaction [AGT protein results in increased expression of ACE protein] (PMID 33007385)
- 2-(1-carboxy-2-(3-(3,5-dichlorobenzyl)-3H-imidazol-4-yl)ethylamino)-4-methylpentanoic acid inhibits the reaction [the compound inhibits the reaction [AGT protein results in decreased expression of ACE2 mRNA]] (PMID 33007385)
- 2-(1-carboxy-2-(3-(3,5-dichlorobenzyl)-3H-imidazol-4-yl)ethylamino)-4-methylpentanoic acid inhibits the reaction [the compound inhibits the reaction [AGT protein results in decreased expression of ACE2 protein]] (PMID 33007385)
- 7-Ala-angiotensin (1-7) inhibits the reaction [the compound inhibits the reaction [AGT protein results in decreased expression of ACE2 mRNA]] (PMID 33007385)
- 7-Ala-angiotensin (1-7) inhibits the reaction [the compound inhibits the reaction [AGT protein results in decreased expression of ACE2 protein]] (PMID 33007385)
- ACE2 protein affects the abundance of the compound (PMID 27649628)
- [ACE2 protein affects the abundance of Angiotensin I] which affects the abundance of the compound (PMID 27649628)
- ACE2 protein affects the reaction [AGT protein results in decreased abundance of the compound] (PMID 33007385)
- ACE2 protein affects the reaction [AGT protein results in increased abundance of the compound] (PMID 31786979)
- ACE2 protein affects the reaction [[[Lisinopril co-treated with Thiorphan co-treated with N-benzyloxycarbonylprolylprolinal] affects the metabolism of AGT protein] which results in decreased abundance of the compound] (PMID 27649628)
- ACE2 protein affects the reaction [[N-benzyloxycarbonylprolylprolinal affects the metabolism of AGT protein] which results in decreased abundance of the compound] (PMID 27649628)
- the compound inhibits the reaction [AGT protein results in decreased expression of ACE2 mRNA] (PMID 33007385)
- the compound inhibits the reaction [AGT protein results in decreased expression of ACE2 protein] (PMID 33007385)
- goralatide affects the reaction [ACE2 protein affects the reaction [AGT protein results in decreased abundance of the compound]] (PMID 33007385)
- 2-(1-carboxy-2-(3-(3,5-dichlorobenzyl)-3H-imidazol-4-yl)ethylamino)-4-methylpentanoic acid inhibits the reaction [the compound inhibits the reaction [AGT protein results in increased expression of ACTA2 protein]] (PMID 33007385)
- 7-Ala-angiotensin (1-7) inhibits the reaction [the compound inhibits the reaction [AGT protein results in increased expression of ACTA2 protein]] (PMID 33007385)
- the compound inhibits the reaction [AGT protein results in increased expression of ACTA2 protein] (PMID 33007385)
- [2-(1-carboxy-2-(3-(3,5-dichlorobenzyl)-3H-imidazol-4-yl)ethylamino)-4-methylpentanoic acid affects the metabolism of AGT protein] which results in decreased abundance of the compound (PMID 27649628)
- 2-(1-carboxy-2-(3-(3,5-dichlorobenzyl)-3H-imidazol-4-yl)ethylamino)-4-methylpentanoic acid inhibits the reaction [AGT protein results in increased abundance of the compound] (PMID 31786979)
- 2-(1-carboxy-2-(3-(3,5-dichlorobenzyl)-3H-imidazol-4-yl)ethylamino)-4-methylpentanoic acid inhibits the reaction [the compound inhibits the reaction [AGT protein results in decreased abundance of the compound]] (PMID 33007385)
- 2-(1-carboxy-2-(3-(3,5-dichlorobenzyl)-3H-imidazol-4-yl)ethylamino)-4-methylpentanoic acid inhibits the reaction [the compound inhibits the reaction [AGT protein results in decreased expression of CDH1 protein]] (PMID 33007385)
- 2-(1-carboxy-2-(3-(3,5-dichlorobenzyl)-3H-imidazol-4-yl)ethylamino)-4-methylpentanoic acid inhibits the reaction [the compound inhibits the reaction [AGT protein results in decreased expression of MAS1 protein]] (PMID 33007385)
- 2-(1-carboxy-2-(3-(3,5-dichlorobenzyl)-3H-imidazol-4-yl)ethylamino)-4-methylpentanoic acid inhibits the reaction [the compound inhibits the reaction [AGT protein results in increased expression of AGT protein]] (PMID 33007385)
- 2-(1-carboxy-2-(3-(3,5-dichlorobenzyl)-3H-imidazol-4-yl)ethylamino)-4-methylpentanoic acid inhibits the reaction [the compound inhibits the reaction [AGT protein results in increased expression of AGTR1 protein]] (PMID 33007385)
- 2-(1-carboxy-2-(3-(3,5-dichlorobenzyl)-3H-imidazol-4-yl)ethylamino)-4-methylpentanoic acid inhibits the reaction [the compound inhibits the reaction [AGT protein results in increased expression of COL3A1 protein]] (PMID 33007385)
- 2-(1-carboxy-2-(3-(3,5-dichlorobenzyl)-3H-imidazol-4-yl)ethylamino)-4-methylpentanoic acid inhibits the reaction [the compound inhibits the reaction [AGT protein results in increased expression of VIM protein]] (PMID 33007385)
- 7-Ala-angiotensin (1-7) inhibits the reaction [the compound inhibits the reaction [AGT protein results in decreased abundance of the compound]] (PMID 33007385)
- 7-Ala-angiotensin (1-7) inhibits the reaction [the compound inhibits the reaction [AGT protein results in decreased expression of CDH1 protein]] (PMID 33007385)
- 7-Ala-angiotensin (1-7) inhibits the reaction [the compound inhibits the reaction [AGT protein results in decreased expression of MAS1 protein]] (PMID 33007385)
- 7-Ala-angiotensin (1-7) inhibits the reaction [the compound inhibits the reaction [AGT protein results in increased expression of AGTR1 protein]] (PMID 33007385)
- 7-Ala-angiotensin (1-7) inhibits the reaction [the compound inhibits the reaction [AGT protein results in increased expression of COL3A1 protein]] (PMID 33007385)
- 7-Ala-angiotensin (1-7) inhibits the reaction [the compound inhibits the reaction [AGT protein results in increased expression of VIM protein]] (PMID 33007385)
- AGT protein results in decreased abundance of the compound (PMID 33007385)
- the compound inhibits the reaction [AGT protein results in decreased abundance of the compound] (PMID 33007385)
- the compound inhibits the reaction [AGT protein results in decreased expression of CDH1 protein] (PMID 33007385)
- the compound inhibits the reaction [AGT protein results in decreased expression of MAS1 protein] (PMID 33007385)
- the compound inhibits the reaction [AGT protein results in increased expression of AGT protein] (PMID 33007385)
- the compound inhibits the reaction [AGT protein results in increased expression of AGTR1 protein] (PMID 33007385)
- the compound inhibits the reaction [AGT protein results in increased expression of COL3A1 protein] (PMID 33007385)
- the compound inhibits the reaction [AGT protein results in increased expression of VIM protein] (PMID 33007385)
- [Arsenic results in decreased expression of AGT protein modified form] which results in decreased abundance of the compound (PMID 36669534)
- Captopril inhibits the reaction [AGT protein results in decreased abundance of the compound] (PMID 33007385)
- goralatide inhibits the reaction [AGT protein results in decreased abundance of the compound] (PMID 33007385)
- [LBQ657 affects the metabolism of AGT protein] which results in decreased abundance of the compound (PMID 27649628)
- [Lisinopril affects the metabolism of AGT protein] which results in increased abundance of the compound (PMID 27649628)
- [[Lisinopril co-treated with Thiorphan] affects the metabolism of AGT protein] which results in decreased abundance of the compound (PMID 27649628)
- [[Lisinopril co-treated with Thiorphan co-treated with N-benzyloxycarbonylprolylprolinal] affects the metabolism of AGT protein] which results in decreased abundance of the compound (PMID 27649628)
- Losartan inhibits the reaction [AGT protein results in decreased abundance of the compound] (PMID 33007385)
- [N-benzyloxycarbonylprolylprolinal affects the metabolism of AGT protein] which results in decreased abundance of the compound (PMID 27649628)
- N-benzyloxycarbonylprolylprolinal affects the reaction [PRCP protein affects the reaction [AGT protein results in increased abundance of the compound]] (PMID 31786979)
- N-benzyloxycarbonylprolylprolinal inhibits the reaction [AGT protein results in increased abundance of the compound] (PMID 31786979)
- N-benzyloxycarbonylprolylprolinal promotes the reaction [[2-(1-carboxy-2-(3-(3,5-dichlorobenzyl)-3H-imidazol-4-yl)ethylamino)-4-methylpentanoic acid affects the metabolism of AGT protein] which results in decreased abundance of the compound] (PMID 27649628)
- PRCP protein affects the reaction [AGT protein results in increased abundance of the compound] (PMID 31786979)
- PREP protein affects the reaction [AGT protein results in increased abundance of the compound] (PMID 31786979)
- S 17092-1 inhibits the reaction [AGT protein results in increased abundance of the compound] (PMID 31786979)
- S 17092-1 promotes the reaction [Thiorphan inhibits the reaction [AGT protein results in increased abundance of the compound]] (PMID 31786979)
- [Thiorphan affects the metabolism of AGT protein] which results in decreased abundance of the compound (PMID 27649628)
- Thiorphan inhibits the reaction [AGT protein results in increased abundance of the compound] (PMID 31786979)
- Thiorphan inhibits the reaction [[Lisinopril affects the metabolism of AGT protein] which results in increased abundance of the compound] (PMID 27649628)
- Thiorphan promotes the reaction [S 17092-1 inhibits the reaction [AGT protein results in increased abundance of the compound]] (PMID 31786979)
- CEBPB protein inhibits the reaction [Streptozocin results in decreased abundance of the compound] (PMID 29266779)
- the compound inhibits the reaction [Tobacco Smoke Pollution results in increased expression of CXCL1 mRNA] (PMID 28960804)
- the compound inhibits the reaction [Tobacco Smoke Pollution results in increased expression of CXCL1 protein] (PMID 28960804)
- 7-Ala-angiotensin (1-7) inhibits the reaction [the compound inhibits the reaction [Rotenone results in increased expression of CYBB mRNA]] (PMID 29665408)
- 7-Ala-angiotensin (1-7) inhibits the reaction [the compound inhibits the reaction [Rotenone results in increased expression of CYBB protein]] (PMID 29665408)
- the compound inhibits the reaction [Rotenone results in increased expression of CYBB mRNA] (PMID 29665408)
- the compound inhibits the reaction [Rotenone results in increased expression of CYBB protein] (PMID 29665408)
- the compound promotes the reaction [Glucose results in increased secretion of INS1 protein] (PMID 28559246)
- DX600 peptide inhibits the reaction [the compound promotes the reaction [Glucose results in increased secretion of INS1 protein]] (PMID 28559246)
- MME protein affects the reaction [the compound promotes the reaction [Glucose results in increased secretion of INS1 protein]] (PMID 28559246)
- [MME protein results in increased cleavage of the compound] affects the reaction [Glucose results in increased secretion of INS1 protein] (PMID 28559246)
- INS2 protein affects the abundance of the compound (PMID 29211853)
- NFE2L2 protein affects the reaction [INS2 protein affects the abundance of the compound] (PMID 29211853)
- trigonelline inhibits the reaction [INS2 protein affects the abundance of the compound] (PMID 29211853)
- 7-Ala-angiotensin (1-7) inhibits the reaction [the compound promotes the reaction [Rotenone results in increased expression of MAS1 mRNA]] (PMID 29665408)
- 7-Ala-angiotensin (1-7) inhibits the reaction [the compound promotes the reaction [Rotenone results in increased expression of MAS1 protein]] (PMID 29665408)
- the compound promotes the reaction [Rotenone results in increased expression of MAS1 mRNA] (PMID 29665408)
- the compound promotes the reaction [Rotenone results in increased expression of MAS1 protein] (PMID 29665408)
- [Tobacco Smoke Pollution co-treated with the compound] results in increased expression of MAS1 protein (PMID 28960804)
- MME protein results in increased abundance of the compound (PMID 27649628)
- MME protein results in increased cleavage of the compound (PMID 28559246)
- 7-Ala-angiotensin (1-7) inhibits the reaction [the compound inhibits the reaction [Rotenone results in increased expression of NCF1 mRNA]] (PMID 29665408)
- 7-Ala-angiotensin (1-7) inhibits the reaction [the compound inhibits the reaction [Rotenone results in increased expression of NCF1 protein]] (PMID 29665408)
- the compound inhibits the reaction [Rotenone results in increased expression of NCF1 mRNA] (PMID 29665408)
- the compound inhibits the reaction [Rotenone results in increased expression of NCF1 protein] (PMID 29665408)
- the compound inhibits the reaction [Tobacco Smoke Pollution results in increased phosphorylation of NFKBIA protein] (PMID 28960804)
- 7-Ala-angiotensin (1-7) inhibits the reaction [the compound inhibits the reaction [Rotenone results in increased expression of NOX1 mRNA]] (PMID 29665408)
- 7-Ala-angiotensin (1-7) inhibits the reaction [the compound inhibits the reaction [Rotenone results in increased expression of NOX1 protein]] (PMID 29665408)
- the compound inhibits the reaction [Rotenone results in increased expression of NOX1 mRNA] (PMID 29665408)
- the compound inhibits the reaction [Rotenone results in increased expression of NOX1 protein] (PMID 29665408)
- the compound inhibits the reaction [Tobacco Smoke Pollution results in increased expression of RELA protein] (PMID 28960804)
- 14,15-epoxy-5,8,11-eicosatrienoic acid analog promotes the reaction [REN2 protein results in increased abundance of the compound] (PMID 27428043)
- REN2 protein results in increased abundance of the compound (PMID 27428043)
- trandolapril promotes the reaction [REN2 protein results in increased abundance of the compound] (PMID 27428043)
- the compound inhibits the reaction [Tobacco Smoke Pollution results in increased expression of TGFB1 protein] (PMID 28960804)
- the compound inhibits the reaction [Tobacco Smoke Pollution results in increased expression of TNF mRNA] (PMID 28960804)
- the compound inhibits the reaction [Tobacco Smoke Pollution results in increased expression of TNF protein] (PMID 28960804)

Effects on cell and tissue processes:
- 2-(1-carboxy-2-(3-(3,5-dichlorobenzyl)-3H-imidazol-4-yl)ethylamino)-4-methylpentanoic acid inhibits the reaction [the compound inhibits the reaction [AGT protein results in increased cellular metabolic process]], in Lung, Epithelial Cells, Cell Line (PMID 33007385)
- 7-Ala-angiotensin (1-7) inhibits the reaction [the compound inhibits the reaction [AGT protein results in increased cellular metabolic process]], in Lung, Epithelial Cells, Cell Line (PMID 33007385)
- the compound inhibits the reaction [AGT protein results in increased cellular metabolic process], in Lung, Epithelial Cells, Cell Line (PMID 33007385)
- the compound inhibits the reaction [Rotenone results in increased cellular response to rotenone], in Brain, Neurons, Cell Line (PMID 29665408)
- 7-Ala-angiotensin (1-7) inhibits the reaction [the compound inhibits the reaction [Rotenone affects glutathione metabolic process]], in Brain, Neurons, Cell Line (PMID 29665408)
- 7-Ala-angiotensin (1-7) inhibits the reaction [the compound inhibits the reaction [[Rotenone affects glutathione metabolic process] which results in decreased abundance of Glutathione]], in Brain, Neurons, Cell Line (PMID 29665408)
- the compound inhibits the reaction [Rotenone affects glutathione metabolic process], in Brain, Neurons, Cell Line (PMID 29665408)
- the compound inhibits the reaction [[Rotenone affects glutathione metabolic process] which results in decreased abundance of Glutathione], in Brain, Neurons, Cell Line (PMID 29665408)
- the compound inhibits the reaction [Tobacco Smoke Pollution results in increased leukocyte migration involved in inflammatory response], in Lung, Neutrophils (PMID 28960804)
- the compound inhibits the reaction [Tobacco Smoke Pollution results in increased leukocyte migration involved in inflammatory response], in Lung, Lymphocytes (PMID 28960804)
- 7-Ala-angiotensin (1-7) inhibits the reaction [the compound inhibits the reaction [Rotenone results in increased negative regulation of cell population proliferation]], in Brain, Neurons, Cell Line (PMID 29665408)
- the compound inhibits the reaction [Rotenone results in increased negative regulation of cell population proliferation], in Brain, Neurons, Cell Line (PMID 29665408)
- 7-Ala-angiotensin (1-7) inhibits the reaction [the compound inhibits the reaction [Rotenone results in increased negative regulation of superoxide dismutase activity]], in Brain, Neurons, Cell Line (PMID 29665408)
- the compound inhibits the reaction [Rotenone results in increased negative regulation of superoxide dismutase activity], in Brain, Neurons, Cell Line (PMID 29665408)
- 7-Ala-angiotensin (1-7) inhibits the reaction [the compound inhibits the reaction [Rotenone results in increased positive regulation of cell death]], in Brain, Neurons, Cell Line (PMID 29665408)
- the compound inhibits the reaction [Rotenone results in increased positive regulation of cell death], in Brain, Neurons, Cell Line (PMID 29665408)
- 7-Ala-angiotensin (1-7) inhibits the reaction [the compound inhibits the reaction [Rotenone results in increased positive regulation of NAD(P)H oxidase activity]], in Brain, Neurons, Cell Line (PMID 29665408)
- the compound inhibits the reaction [Rotenone results in increased positive regulation of NAD(P)H oxidase activity], in Brain, Neurons, Cell Line (PMID 29665408)
- 7-Ala-angiotensin (1-7) inhibits the reaction [the compound inhibits the reaction [Rotenone results in increased positive regulation of reactive oxygen species biosynthetic process]], in Brain, Neurons, Cell Line (PMID 29665408)
- the compound inhibits the reaction [Rotenone results in increased positive regulation of reactive oxygen species biosynthetic process], in Brain, Neurons, Cell Line (PMID 29665408)

Compound: angiotensin I (1-7) (MeSH C118790)
